# AURKA

Organism: Xenopus laevis
Source: PhosphoSitePlus kinase-substrate dataset
Notation: residue and position, then seven residues on each side, with modifiable residues in lower case

Substrates (2):
- kif2c.S (kinesin family member 2C S homeolog): S719 LQVEEQAsKQISKKK (in vitro, human kinase); S196 NNQGRRKsNIVKEME (in vitro, human kinase)
- tpx2.L (TPX2, microtubule-associated L homeolog): S48 PPDQRRLsETSVNTE in Aurora-A_bind (in vitro, human kinase); S90 KSQSKRSsRRMsKKH (in vitro, human kinase); S94 KRSsRRMsKKHRQKL (in vitro, human kinase)
